Category: Protein kinase superfamily, AGC Ser/Thr protein kinase
Organism: Homo sapiens
Source: UniProt family, family

Members (58):
1. AKT1, AKT2, AKT3, CDC42BPA, CDC42BPB, CDC42BPG, CIT, DMPK, GRK1, GRK2, GRK3, GRK4, GRK5, GRK6, GRK7, LATS1, LATS2, MAST1, MAST2, MAST3, MAST4, MASTL, PDPK1, PDPK2P, PKN1, PKN2, PKN3, PRKACA, PRKACB, PRKACG, PRKCA, PRKCB, PRKCD, PRKCE, PRKCG, PRKCH, PRKCI, PRKCQ, PRKCZ, PRKG1, PRKG2, PRKX, PRKY, ROCK1, ROCK2, RPS6KA1, RPS6KA2, RPS6KA3, RPS6KA4, RPS6KA5
2. RPS6KA6, RPS6KB1, RPS6KB2, SGK1, SGK2, SGK3, STK38, STK38L